Organism: Homo sapiens

Complexes listed under this subunit:
[this subunit] x2 [PDB; PDB:6pgr, PDB:6p4v, PDB:8r3u, PDB:8a0g, PDB:6wl6, PDB:6xxk, PDB:6xxm, PDB:1rqd]

Subunit: DHPS